Relations of Homo sapiens PPCS in PathBank, through Pathway Commons
Pathway Commons derived these pairs by rule from the database's reactions. Any PMIDs belong to those reactions, and may not test the pair.

PPCS catalyses a step that follows the step catalysed by CTH [PMID 10212249, 10727430, 11923312, 12906824, 15189131, 19261609]; GOT1 [PMID 7113743, 15189131].